# CI Pigment Red 3
KEGG compound C19373
Also called: C.I. Pigment Red 3

Properties
  Formula: C17H13N3O3
  Exact mass: 307.0957
  Mol weight: 307.30

Cross-references
  CAS: 2425-85-6
  PubChem: 124490045
